# PRICKLE1
Organism: Homo sapiens
Identifier: Q96MT3
Protein name: Prickle-like protein 1

Regulation collected from pathway and interaction resources:
MINK1 (Misshapen-like kinase 1) activates PRICKLE1 [ACSN, SIGNOR, iPTMnet; PMID 22037766]
SMURF1 (E3 ubiquitin-protein ligase SMURF1) inhibits PRICKLE1 [SPIKE; PMID 19379695]
SMURF2 (E3 ubiquitin-protein ligase SMURF2) inhibits PRICKLE1 [HPRD, SPIKE; PMID 19379695]
AR (Androgen receptor) regulates transcription of PRICKLE1 [HTRIdb; PMID 20610535]
STAT6 (Signal transducer and activator of transcription 6) regulates transcription of PRICKLE1 [PAZAR; PMID 21828071]
Phosphorylation at Thr370 by MINK1 [SIGNOR; PMID 22037766]
Binding partners, no direction known: DVL1 [KEGG, Wang]; PRPF31 [HINT, IntAct; PMID 25910212, 25416956]; VANGL2 [KEGG, Wang]

Intercellular roles and location: intracellular